SGF29 (coiled-coil domain containing 101)
Signalling relations curated in SPIKE. Organism: Homo sapiens.

Member of: ATAC-type  (complex); ATAC-(p/CAF) (complex)
Interacts with: KRT15 (Y2H) [PMID 17145710]; TADA3 (Y2H) [PMID 17145710]; SFN [PMID 15778465]